A plant factory for moth pheromone production
A plant factory for moth pheromone production. Bao-Jian Ding, et al. Nat Commun. 2014 Feb 25;5:3353. PMC3948062, F1

Introduced enzymes and pathways are depicted in magenta. 16C pheromones are produced from preexisting cytosolic pool of 16:CoA whereas 14C pheromones are produced from a cytosolic 14:CoA pool created by introduction of a Cuphea palustris thioesterase intersecting chloroplast de novo acyl synthesis at 14C level. The genes for the enzymes involved in the pheromone production in this study were cloned from various moth and plant species: CpFATB2, Cuphea palustris 14:ACP thioesterase; AveΔ11, Argyrotaenia velutinana desaturase; CroΔ11, Choristoneura rosaceana desaturase; CpaE11, Choristoneura parallela desaturase; OnuΔ11, Ostrinia nubilalis desaturase; AtrΔ11, Amyelois transitella desaturase, HarFAR, Helicoverpa armigera acyl reductase; YroFAR, Yponomeuta rorellus acyl reductase, OnuFAR_E/Z, Ostrinia nubilalis acyl reductase, EaDAcT, Euonymus alatus acetyltransferase. Acyl intermediates in the pathway (also throughout the article) are given as short forms, for instance, E/Z11-14:CoA refers to the fatty-acyl coenzyme A with a chain length of 14-carbon atoms and a double bond at Δ11 position in ‘E’ or ‘Z’ configuration. ACP, acyl carrier protein; FFA, free fatty acid; OH, fatty alcohol; OAc, acetate.
